Reaction: ATP + Gly-Arg-Pro-Arg-Thr-Ser-Ser-Phe-Ala-Glu-Gly <-> ADP + Gly-Arg-Pro-Arg-Thr-Ser-Ser-phosphate-Phe-Ala-Glu-Gly (SABIO-RK)

Homo sapiens: non-specific serine/threonine protein kinase (EC 2.7.11.1).
  Gly-Arg-Pro-Arg-Thr-Ser-Ser-Phe-Ala-Glu-Gly + ATP => ADP + Gly-Arg-Pro-Arg-Thr-Ser-Ser-phosphate-Phe-Ala-Glu-Gly; rate law Michaelis-Menten; recombinant; pH 7.5, 30 °C; concentration(unknown compound) 3.333e-09 M s^-1, Km(Gly-Arg-Pro-Arg-Thr-Ser-Ser-Phe-Ala-Glu-Gly) 4e-06 M, concentration(Gly-Arg-Pro-Arg-Thr-Ser-Ser-Phe-Ala-Glu-Gly) 0 to 3e-05 M, Vmax 4.333e-06 mol s^-1 g^-1, concentration(ATP) 0.0001 M
  ATP + Gly-Arg-Pro-Arg-Thr-Ser-Ser-Phe-Ala-Glu-Gly => ADP + Gly-Arg-Pro-Arg-Thr-Ser-Ser-phosphate-Phe-Ala-Glu-Gly; rate law Michaelis-Menten; Km(Gly-Arg-Pro-Arg-Thr-Ser-Ser-Phe-Ala-Glu-Gly) 4e-06 M, concentration(Gly-Arg-Pro-Arg-Thr-Ser-Ser-Phe-Ala-Glu-Gly) 3e-05 M
Homo sapiens: non-specific serine/threonine protein kinase (EC 2.7.11.1), AKT1 (P31749). Source: A specific role for AKT3 in the genesis of ovarian cancer through modulation of G(2)-M phase transition (PMID 17178867).
  Gly-Arg-Pro-Arg-Thr-Ser-Ser-Phe-Ala-Glu-Gly + ATP => ADP + Gly-Arg-Pro-Arg-Thr-Ser-Ser-phosphate-Phe-Ala-Glu-Gly; recombinant; pH 7.5, 30 °C; Vmax 6.417e-07 ± 6.667e-08 mol s^-1 g^-1, concentration(ATP) 5e-05 M, Km(Gly-Arg-Pro-Arg-Thr-Ser-Ser-Phe-Ala-Glu-Gly) 2.5e-06 ± 8e-07 M
Homo sapiens: non-specific serine/threonine protein kinase (EC 2.7.11.1), AKT2 (P31751). Source: Activation of protein kinase B beta and gamma isoforms by insulin in vivo and by 3-phosphoinositide-dependent protein kinase-1 in vitro: comparison with protein kinase B alpha (PMID 9512493).
  Gly-Arg-Pro-Arg-Thr-Ser-Ser-Phe-Ala-Glu-Gly + ATP => ADP + Gly-Arg-Pro-Arg-Thr-Ser-Ser-phosphate-Phe-Ala-Glu-Gly; rate law Michaelis-Menten; concentration(Gly-Arg-Pro-Arg-Thr-Ser-Ser-Phe-Ala-Glu-Gly) 3e-05 M, Km(Gly-Arg-Pro-Arg-Thr-Ser-Ser-Phe-Ala-Glu-Gly) 4e-06 M
Homo sapiens: non-specific serine/threonine protein kinase (EC 2.7.11.1), AKT3 (Q9Y243). Source: A specific role for AKT3 in the genesis of ovarian cancer through modulation of G(2)-M phase transition (PMID 17178867).
  ATP + Gly-Arg-Pro-Arg-Thr-Ser-Ser-Phe-Ala-Glu-Gly => Gly-Arg-Pro-Arg-Thr-Ser-Ser-phosphate-Phe-Ala-Glu-Gly + ADP; recombinant; pH 7.5, 30 °C; concentration(ATP) 5e-05 M, Vmax 1.479e-05 ± 9.3e-07 mol s^-1 g^-1, Km(Gly-Arg-Pro-Arg-Thr-Ser-Ser-Phe-Ala-Glu-Gly) 1.19e-05 ± 1.9e-06 M
Homo sapiens: non-specific serine/threonine protein kinase (EC 2.7.11.1), AKT3 (Q9Y243). Source: Activation of protein kinase B beta and gamma isoforms by insulin in vivo and by 3-phosphoinositide-dependent protein kinase-1 in vitro: comparison with protein kinase B alpha (PMID 9512493).
  ATP + Gly-Arg-Pro-Arg-Thr-Ser-Ser-Phe-Ala-Glu-Gly => ADP + Gly-Arg-Pro-Arg-Thr-Ser-Ser-phosphate-Phe-Ala-Glu-Gly; rate law Michaelis-Menten; concentration(Gly-Arg-Pro-Arg-Thr-Ser-Ser-Phe-Ala-Glu-Gly) 3e-05 M, Km(Gly-Arg-Pro-Arg-Thr-Ser-Ser-Phe-Ala-Glu-Gly) 4e-06 M
Oryctolagus cuniculus: non-specific serine/threonine protein kinase (EC 2.7.11.1). Source: Molecular basis for the substrate specificity of protein kinase B; comparison with MAPKAP kinase-1 and p70 S6 kinase (PMID 8985174).
  Gly-Arg-Pro-Arg-Thr-Ser-Ser-Phe-Ala-Glu-Gly + ATP => Gly-Arg-Pro-Arg-Thr-Ser-Ser-phosphate-Phe-Ala-Glu-Gly + ADP; tissue skeletal muscle; rate law Michaelis-Menten; pH 7.5, 30 °C; concentration(ATP) 0.0001 M, concentration(Gly-Arg-Pro-Arg-Thr-Ser-Ser-Phe-Ala-Glu-Gly) 0 to 3e-05 M, Vmax 1.317e-05 mol s^-1 g^-1, Km(Gly-Arg-Pro-Arg-Thr-Ser-Ser-Phe-Ala-Glu-Gly) 2e-06 M
Rattus norvegicus: non-specific serine/threonine protein kinase (EC 2.7.11.1), Rps6kb1 (P67999). Source: Molecular basis for the substrate specificity of protein kinase B; comparison with MAPKAP kinase-1 and p70 S6 kinase (PMID 8985174).
  ATP + Gly-Arg-Pro-Arg-Thr-Ser-Ser-Phe-Ala-Glu-Gly => Gly-Arg-Pro-Arg-Thr-Ser-Ser-phosphate-Phe-Ala-Glu-Gly + ADP; tissue liver; rate law Michaelis-Menten; pH 7.5, 30 °C; concentration(ATP) 0.0001 M, Vmax 2.117e-05 mol s^-1 g^-1, concentration(Gly-Arg-Pro-Arg-Thr-Ser-Ser-Phe-Ala-Glu-Gly) 0 to 3e-05 M, Km(Gly-Arg-Pro-Arg-Thr-Ser-Ser-Phe-Ala-Glu-Gly) 3e-06 M